GPS1 (Homo sapiens): relations recorded in PhosphoSitePlus

GPS1 has its phosphorylation controlled by ATM [PMID 17525332, 18077418, 18669648, 19413330, 19651622, 19664994 and 28 more]; ATR [PMID 17525332, 18077418, 18669648, 19413330, 19651622, 19664994 and 28 more].